rosmarinic acid biosynthesis II

Source: MetaCyc pathway diagram

Processes:
1. (6R)-L-erythro-5,6,7,8-tetrahydrobiopterin + O2 + tyr => (6R)-4a-hydroxy-tetrahydrobiopterin + L-dopa
   catalysed by: tyrosine 3-monooxygenase (needs or is activated by Mn2+, Fe2+) (inhibited by tropolone, Zn2+, Cu2+); TH (needs or is activated by (6R)-tetrahydrobiopterin, Fe2+, (6R)-tetrahydrobiopterin, Fe2+) (inhibited by α-methyl-tyrosine, Ni2+, Zn2+, a catecholamine, Co2+)
2. L-dopa + 2-oxoglutarate => 3,4-dihydroxyphenylpyruvate + glu
   catalysed by: 3,4-dihydroxyphenylalanine transaminase
3. NADPH + 3,4-dihydroxyphenylpyruvate + H+ => (R)-3- (3,4-dihydroxyphenyl)lactate + NADP+
   catalysed by: HcxB; hydroxyphenylpyruvate reductase (inhibited by rosmarinate, pyruvate, 4-coumaroyl-CoA)
4. (R)-3- (3,4-dihydroxyphenyl)lactate + trans-caffeoyl-CoA => rosmarinate + coenzyme A
   catalysed by: rosmarinic acid synthase (inhibited by p-hydroxymercuribenzoate, rosmarinate, coenzyme A, (S)-3,4-dihydroxyphenyllactate); rosmarinic acid synthase

Identifier: PWY-5049
